PPFIBP1 (Homo sapiens): relations recorded in Comparative Toxicogenomics Database
Gene-to-gene relations here were derived automatically, often by joining two papers through a shared chemical. They need not mean that one gene acts on the other.

PPFIBP1 has its expression controlled by INS [PMID 28628672].
PPFIBP1 has its state changed by AQP7 [PMID 11972053, 32406909]; AQP9 [PMID 11972053, 19341753, 32406909]; AS3MT [PMID 28537708, 32406909]; CTSL [PMID 23968587, 32406909]; GSTO1 [PMID 16930657, 32406909]; PNP [PMID 12928150, 19248796, 32406909]; SLCO1B1 [PMID 16479312, 32406909].
PPFIBP1 is affected by (-)-epigallocatechin 3-gallate [PMID 22079256]; 17beta-hydroxy-5alpha-androstan-3-one [PMID 29581250]; 2-methylcholine [PMID 21179406]; 3-isobutyl-1-methyl-7H-xanthine [PMID 28628672]; 4,4'-sulfonyldiphenol [PMID 31945527]; 5-fluorouracil [PMID 16510598]; 8-Br-cAMP [PMID 22079614]; CGP 52608 [PMID 28238834]; Delta(9)-tetrahydrocannabinol [PMID 16597638]; FR900359 [PMID 37730182]; Lactic Acid [PMID 30851411]; Selenium [PMID 19244175]; acrolein [PMID 32699268]; aflatoxin B1 [PMID 21641981, 30157460]; all-trans-retinoic acid [PMID 23724009]; alpha-pinene [PMID 32699268]; arsenite(3-) [PMID 32406909]; avobenzone [PMID 31016361]; benzo[a]pyrene [PMID 26238291, 27901495, 30157460]; bis(2-ethylhexyl) phthalate [PMID 31163220]; bisphenol A [PMID 28628672, 31601247]; cadmium dichloride [PMID 25596134, 26472689]; caffeine [PMID 31195006, 35688186]; calcitriol [PMID 16002434]; chloroacetaldehyde [PMID 25596134].
PPFIBP1 is affected by cidofovir anhydrous [PMID 25596134]; cinnamaldehyde [PMID 19524605]; cisplatin [PMID 25596134, 27392435]; clodronic acid [PMID 25596134]; cocaine [PMID 18000554]; copper(II) sulfate [PMID 19549813]; coumarin [PMID 35688186]; cyclosporin A [PMID 25562108, 25596134]; cylindrospermopsin [PMID 24921660]; dexamethasone [PMID 25047013, 28628672]; dioxygen [PMID 25596134]; doxorubicin [PMID 29803840]; genistein [PMID 23019147]; ifosfamide [PMID 25596134]; indometacin [PMID 28628672]; ivermectin [PMID 32959892]; methotrexate [PMID 24449571]; methylarsonous acid [PMID 23487506]; methylmercury chloride [PMID 28001369]; naphthoquinone [PMID 23811387]; nickel atom [PMID 24768652, 25583101]; ozone [PMID 32699268]; polychlorobiphenyl [PMID 21334430]; potassium chromate [PMID 22079256]; progesterone [PMID 21795739].
PPFIBP1 is affected by thimerosal [PMID 27188386]; torcetrapib [PMID 23228038]; urethane [PMID 28818685]; valproic acid [PMID 23179753, 25979313, 28001369]; volatile organic compound [PMID 32699268]; vorinostat [PMID 27188386].
PPFIBP1 is in a complex with G3BP1; RORA.